Left side:
- deoxyerythrostominol (inside): CHEBI:194117; formula C17H18O7, charge 0; SMILES COc1cc(O)c2c(c1O)C(=O)C1=C(CC[C@H](CC(C)O)O1)C2=O
Right side:
- deoxyerythrostominol (outside): CHEBI:194117; formula C17H18O7, charge 0; SMILES COc1cc(O)c2c(c1O)C(=O)C1=C(CC[C@H](CC(C)O)O1)C2=O
Reaction SMILES (left to right): COC1=C(\O)C2=C(C(=O)C3=C(O[C@@H](CC(C)O)CC3)C2=O)/C(O)=C\1>>COC1=C(\O)C2=C(C(=O)C3=C(O[C@@H](CC(C)O)CC3)C2=O)/C(O)=C\1
Status: approved, transport across a membrane, chemically balanced.

Enzymes curated in Swiss-Prot (1 proteins, 1 organisms):
- Ophiocordyceps sp. (strain BCC 1869) (Entomopathogenic fungus): MFS1, MFS-type transporter 1 (A0A0C4VYV1; experimental; PMID:26193948)

Literature: PMID:26193948

These participants make up RHEA:74999: deoxyerythrostominol(in) = deoxyerythrostominol(out)
